Curated chemical-gene interactions, Comparative Toxicogenomics Database
Organism: Bos taurus

Interactions in context:
- the compound inhibits the reaction [Oxygen promotes the reaction [HSPA1B protein binds to AIFM1 protein]] (PMID 26066050)
- the compound promotes the reaction [Oxygen affects the localization of AIFM1 protein] (PMID 26066050)
- the compound promotes the reaction [Oxygen results in increased activity of CASP3 protein] (PMID 26066050)

Effects on cell and tissue processes:
- the compound promotes the reaction [Oxygen results in increased positive regulation of apoptotic process], in Pulmonary Artery, Endothelial Cells (PMID 26066050)

Compound: KNK 437 (MeSH C410027)
